Organism: Mus musculus
Source: miRTarBase
Content: experimentally tested microRNA to target interactions; genes are those of the organism named

Weak evidence from HITS-CLIP聽, PMID 24038734 (2):
Map4 Rab1a

microRNA: hsa-miR-889-5p
